Caption: The lifecycle of DENV and major strategies for anti-DENV peptide drug development. The lifecycle of DENV involves complex interactions between viral proteins and host factors. Interaction begins from the E protein contacting the target host cell through receptor-mediated and clathrin-dependent endocytosis [-]. After internalization, viral genomic RNA is released from the endosome because the conformational change in the E protein, which is necessary for membrane fusion to occur, is triggered by pH alteration [-]. A single polyprotein is subsequently translated from the genomic RNA and autocatalytically cleaved into structural and nonstructural proteins through the recruitment of viral NS2B/NS3 and host proteases [, ]. All processed viral protein subunits are translocated to the endoplasmic reticulum (ER) membrane. Nonstructural proteins are transported to ER-derived vesicular parcels to form a replication complex, while the structural proteins prM and E are embedded into the ER membrane to enclose the nucleocapsid derived from the association of newly synthesized viral RNA with C proteins [, , ]. Subsequently, an immature viral particle is generated from the assembly of C, prM, E, and genomic RNA, and then buds into the ER-lumen to enable transport through the secretory pathway. Ultimately, the mature DENV virion is released into the cytoplasm under a low pH through furin-mediated cleavage of prM to M in the trans-Golgi network and can infect the next host cell [, , -]. According to the DENV lifecycle, the three major strategies for developing anti-DENV peptide drugs are immunomodulation, anti-DENV entry, and anti-DENV replication [-].
Paper: The Development of Peptide-based Antimicrobial Agents against Dengue Virus. Yen-Wei Huang, et al. Curr Protein Pept Sci. 2018 Oct;19(10):998-1010. PMC6446661, F1
Pathway figure: The lifecycle of DENV and major strategies for anti-DENV peptide drug development
